Organism: Drosophila melanogaster

Receptors in cell-cell communication lists:
- beat-IV: listed by FlyPhoneDB2; high rank; annotation

Ligand: side-VII